MNXR195033: NAD(P)H dehydrogenase (quinone)

Reaction: 2,5-dihydroxybiphenyl (MNXM101579) + NADP(+) (MNXM5) = Phenyl-1,4-benzoquinone (MNXM1133056) + H(+) (MNXM1) + NADPH (MNXM738702)
Mass and charge balanced.
EC numbers: 1.6.5.2 (NAD(P)H dehydrogenase (quinone))

The same reaction in each source database:
- SABIO-RK 15618: H+ + NADPH + Phenyl-1,4-benzoquinone = NADP+ + Phenylhydroquinone
